Caption: Ingenuity pathway analyses of the PPAR signaling pathway in IPAMs treated with Apx toxins. (a) ApxIA Ct, (b) ApxIIA Nt, (c) ApxIVA C1, and (d) ApxIVA C2. Genes shown in red indicates up-regulation, green indicates down-regulation, orange indicates predicted activation, blue indicates predicted inhibition, and an uncolored node indicates that the genes were not differentially expressed in this pathway. The Ingenuity pathway analyses were generated through the use of IPA (QIAGEN Inc., https://www.qiagenbioinformatics.com/products/ingenuity-pathway-analysis).
Paper: Global Gene Networks in 3D4/31 Porcine Alveolar Macrophages Treated with Antigenic Epitopes of Actinobacillus pleuropneumoniae ApxIA, IIA, and IVA. Suji Kim, et al. Sci Rep. 2019;9:5269. PMC6437162, F4
Pathway figure: Ingenuity pathway analyses of the PPAR signaling pathway in IPAMs treated with Apx toxins
